Lornoxicam Action Pathway (SMP0000700, PW000677)

Organism: Homo sapiens
Category: Metabolite Pathway / Drug Action

Summary:
Lornoxicam (also named Chlortenoxicam or Xefocam) is a nonsteroidal anti-inflammatory drug. It can be used to treat moderate pain such as pain relieving. It can also treat swelling and fever reducing. Lornoxicam can block prostaglandin synthesis by the action of inhibition of prostaglandin G/H synthase 1 and 2. Prostaglandin G/H synthase 1 and 2 catalyze the arachidonic acid to prostaglandin G2, and also catalyze prostaglandin G2 to prostaglandin H2 in the metabolism pathway. Decreased prostaglandin synthesis in many animal model's cell is caused by presence of Lornoxicam.

Reactions:
1. PC(14:0/20:4(5Z,8Z,11Z,14Z)) + Water <=> LysoPC(14:0/0:0) + Arachidonic acid; enzyme: Cytosolic phospholipase A2 beta (PLA2G4B); EC 3.1.1.4; in Cytoplasm
2. Arachidonic acid + Oxygen + NADPH => Water + NADP + 20-Hydroxyeicosatetraenoic acid; enzyme: Leukotriene-B(4) omega-hydroxylase 2 (CYP4F3); in Endoplasmic Reticulum
3. Oxygen + Arachidonic acid => 12(S)-HPETE; enzyme: Arachidonate 12-lipoxygenase, 12S-type (ALOX12); in Cytoplasm
4. 12(S)-HPETE => 12(S)-HETE; spontaneous; in Endoplasmic Reticulum
5. 12(S)-HPETE => 12-KETE; spontaneous; in Endoplasmic Reticulum
6. Oxygen + Arachidonic acid => 15(S)-HPETE; enzyme: Arachidonate 15-lipoxygenase (ALOX15); in Cytoplasm
7. 15(S)-HPETE => 5,6-Epoxytetraene; spontaneous; in Endoplasmic Reticulum
8. 5,6-Epoxytetraene => Leukotriene A4; spontaneous; in Endoplasmic Reticulum
9. Water + Leukotriene A4 => Leukotriene B4; enzyme: Leukotriene A-4 hydrolase (LTA4H); EC 3.3.2.6; in Cytoplasm
10. Oxygen + NADPH + Leukotriene B4 => Water + 20-Hydroxy-leukotriene B4 + NADP; enzyme: Leukotriene-B(4) omega-hydroxylase 1 (CYP4F2); in Endoplasmic Reticulum Membrane
11. 20-Hydroxy-leukotriene B4 => 20-Carboxy-leukotriene B4; spontaneous; in Endoplasmic Reticulum
12. Leukotriene B4 => 12-Keto-leukotriene B4; spontaneous; in Endoplasmic Reticulum Membrane
13. Leukotriene A4 + Glutathione => Leukotriene C4; enzyme: Leukotriene C4 synthase (LTC4S); EC 4.4.1.20; in Endoplasmic Reticulum Membrane
14. Water + Leukotriene C4 => Leukotriene D4 + L-Glutamic acid; enzyme: Gamma-glutamyltranspeptidase 1 (GGT1); in Cytoplasm
15. 15(S)-HPETE + 2 Glutathione => Water + Oxidized glutathione + 15(S)-HETE; enzyme: Glutathione peroxidase 1 (GPX1); EC 1.11.1.9; in Cytoplasm
16. 15(S)-HPETE + Oxygen => Water + 15H-11,12-EETA; enzyme: Cytochrome P450 2C8 (CYP2C8); EC 1.14.14.1; in Endoplasmic Reticulum Membrane
17. Oxygen + 15H-11,12-EETA => Water + 11,12,15-THETA; enzyme: Cytochrome P450 2C8 (CYP2C8); EC 1.14.14.1; in Endoplasmic Reticulum Membrane
18. 15(S)-HPETE + Oxygen => Water + 11H-14,15-EETA; enzyme: Cytochrome P450 2C8 (CYP2C8); EC 1.14.14.1; in Endoplasmic Reticulum Membrane
19. Oxygen + 11H-14,15-EETA => Water + 11,14,15-THETA; enzyme: Cytochrome P450 2C8 (CYP2C8); EC 1.14.14.1; in Endoplasmic Reticulum Membrane
20. Oxygen + Arachidonic acid => 8(S)-HPETE; enzyme: Arachidonate 15-lipoxygenase B (ALOX15B); in Cytoplasm
21. 8(S)-HPETE => 8-HETE; spontaneous; in Endoplasmic Reticulum
22. Arachidonic acid + Oxygen => Water + 20-Hydroxyeicosatetraenoic acid; enzyme: Cytochrome P450 4F8 (CYP4F8) in Endoplasmic Reticulum, Cytochrome P450 2U1 (CYP2U1), Cytochrome P450 4A11 (CYP4A11); EC 1.14.15.3; in Endoplasmic Reticulum Membrane
23. Arachidonic acid => 8-Isoprostane; spontaneous; in Endoplasmic Reticulum
24. 8-Isoprostane => 2,3-Dinor-8iso prostaglandin F1α; spontaneous; in Endoplasmic Reticulum
25. 8-Isoprostane => 2,3-Dinor-8iso prostaglandin F2α; spontaneous; in Endoplasmic Reticulum
26. Oxygen + Arachidonic acid => Water + 5,6-Epoxy-8,11,14-eicosatrienoic acid; enzyme: Cytochrome P450 2B6 (CYP2B6); EC 1.14.13.-; in Endoplasmic Reticulum Membrane
27. Water + 5,6-Epoxy-8,11,14-eicosatrienoic acid => 5,6-DHET; enzyme: Epoxide hydratase 2 (EPHX2); in Cytoplasm
28. Oxygen + Arachidonic acid => Water + 8,9-Epoxyeicosatrienoic acid; enzyme: Cytochrome P450 2B6 (CYP2B6); EC 1.14.13.-; in Endoplasmic Reticulum Membrane
29. Water + 8,9-Epoxyeicosatrienoic acid => 8,9-DiHETrE; enzyme: Epoxide hydratase 2 (EPHX2); in Cytoplasm
30. Oxygen + Arachidonic acid => Water + 5-HPETE; enzyme: Arachidonate 5-lipoxygenase (ALOX5); EC 1.13.11.34; in Cytoplasm
31. 5-HPETE + 2 Glutathione => 5-HETE + Water + Oxidized glutathione; enzyme: Glutathione peroxidase 1 (GPX1); EC 1.11.1.9; in Cytoplasm
32. 5-HETE => 5-KETE; spontaneous; in Endoplasmic Reticulum
33. Oxygen + 5-HPETE => Water + Leukotriene A4; enzyme: Arachidonate 5-lipoxygenase (ALOX5); EC 1.13.11.34; in Cytoplasm
34. Oxygen + Arachidonic acid => 19(S)-HETE + Water; enzyme: Cytochrome P450 2U1 (CYP2U1), Cytochrome P450 2J2 (CYP2J2), Cytochrome P450 2E1 (CYP2E1); in Endoplasmic Reticulum Membrane
35. Oxygen + Arachidonic acid => 12(R)-HPETE; enzyme: Arachidonate 12-lipoxygenase, 12R-type (ALOX12B); EC 1.13.11.-; in Endoplasmic Reticulum Membrane
36. 12(R)-HPETE => 12(R)-HETE; spontaneous; in Endoplasmic Reticulum
37. Oxygen + Arachidonic acid => Water + 11,12-Epoxyeicosatrienoic acid; enzyme: Cytochrome P450 2B6 (CYP2B6); EC 1.14.13.-; in Endoplasmic Reticulum Membrane
38. 11,12-Epoxyeicosatrienoic acid + Water => 11,12-DiHETrE; enzyme: Epoxide hydratase 2 (EPHX2); in Cytoplasm
39. Oxygen + Arachidonic acid => Water + 16(R)-HETE; enzyme: Cytochrome P450 2C8 (CYP2C8); EC 1.14.14.1; in Endoplasmic Reticulum Membrane
40. Oxygen + Arachidonic acid => Water + 14,15-Epoxy-5,8,11-eicosatrienoic acid; enzyme: Cytochrome P450 2B6 (CYP2B6); EC 1.14.13.-; in Endoplasmic Reticulum Membrane
41. 14,15-Epoxy-5,8,11-eicosatrienoic acid + Water => 14,15-DiHETrE; enzyme: Epoxide hydratase 2 (EPHX2); in Cytoplasm
42. 2 Oxygen + Arachidonic acid => Prostaglandin G2; enzyme: Prostaglandin G/H synthase 2 (PTGS2), Prostaglandin G/H synthase 1 (PTGS1); EC 1.14.99.1; in Endoplasmic Reticulum Membrane
43. Prostaglandin G2 => Water + Prostaglandin H2; enzyme: Prostaglandin G/H synthase 2 (PTGS2), Prostaglandin G/H synthase 1 (PTGS1); EC 1.14.99.1; in Endoplasmic Reticulum Membrane
44. Prostaglandin H2 => Thromboxane A2; enzyme: Thromboxane-A synthase (TBXAS1); EC 5.3.99.5; in Endoplasmic Reticulum Membrane
45. Thromboxane A2 => Thromboxane B2; spontaneous; in Endoplasmic Reticulum
46. Thromboxane B2 => 11-Dehydro-thromboxane B2; spontaneous; in Endoplasmic Reticulum
47. Prostaglandin H2 => Prostaglandin I2; enzyme: Prostacyclin synthase (PTGIS); EC 5.3.99.4; in Endoplasmic Reticulum Membrane
48. Prostaglandin I2 => 6-Keto-prostaglandin F1a; spontaneous; in Endoplasmic Reticulum
49. 6-Keto-prostaglandin F1a => 6-Ketoprostaglandin E1; spontaneous; in Endoplasmic Reticulum
50. Prostaglandin H2 => Prostaglandin E2; enzyme: Prostaglandin E synthase (PTGES); EC 5.3.99.3; in Endoplasmic Reticulum Membrane
51. Prostaglandin E2 + NADPH => Prostaglandin F2a + NADP; enzyme: Carbonyl reductase [NADPH] 1 (CBR1); in Cytoplasm
52. Prostaglandin E2 => Prostaglandin A2; spontaneous; in Endoplasmic Reticulum
53. Prostaglandin A2 => Prostaglandin-c2; spontaneous; in Endoplasmic Reticulum
54. Prostaglandin-c2 => Prostaglandin B2; spontaneous; in Endoplasmic Reticulum
55. Prostaglandin H2 => Prostaglandin D2; enzyme: Prostaglandin-H2 D-isomerase (PTGDS); EC 5.3.99.2; in Cytoplasm
56. Prostaglandin D2 => Prostaglandin J2; spontaneous; in Endoplasmic Reticulum
57. Prostaglandin J2 => δ-12-Prostaglandin J2; spontaneous; in Endoplasmic Reticulum
58. δ-12-Prostaglandin J2 => 15-Deoxy-d-12,14-PGJ2; spontaneous; in Endoplasmic Reticulum
59. Prostaglandin D2 + NADPH => 11-Epi-PGF2a + NADP; enzyme: Aldo-keto reductase family 1 member C3 (AKR1C3); in Cytoplasm
60. Prostaglandin H2 => Prostaglandin F2a; enzyme: Prostamide/prostaglandin F synthase (PRXL2B); EC 1.11.1.20; in Cytoplasm

Regulation:
Inhibition (-): Lornoxicam inhibition of Prostaglandin G/H synthase 1; Lornoxicam [Cytosol]; Prostaglandin G/H synthase 1 (PTGS1) [Endoplasmic Reticulum]
Inhibition (-): Prostaglandin G/H synthase 2 (PTGS2) [Endoplasmic Reticulum]; Lornoxicam [Cytosol]; Lornoxicam inhibition of Prostaglandin G/H synthase 2

Linked pathways:
Lornoxicam inhibition of Prostaglandin G/H synthase 1; Lornoxicam inhibition of Prostaglandin G/H synthase 2

Proteins:
Cytochrome P450 4A11 (CYP4A11, Q02928); Aldo-keto reductase family 1 member C3 (AKR1C3, P42330); Leukotriene C4 synthase (LTC4S, Q16873); Glutathione peroxidase 1 (GPX1, P07203); Cytochrome P450 2U1 (CYP2U1, Q7Z449); Cytochrome P450 2E1 (CYP2E1, P05181); Cytochrome P450 2B6 (CYP2B6, P20813); Cytochrome P450 4F8 (CYP4F8, P98187); Cytochrome P450 2J2 (CYP2J2, P51589); Cytochrome P450 2C8 (CYP2C8, P10632); Prostaglandin-H2 D-isomerase (PTGDS, P41222); Thromboxane-A synthase (TBXAS1, P24557); Prostaglandin E synthase (PTGES, O14684); Carbonyl reductase [NADPH] 1 (CBR1, P16152); Cytosolic phospholipase A2 beta (PLA2G4B, P0C869); Prostacyclin synthase (PTGIS, Q16647); Bifunctional epoxide hydrolase 2 (EPHX2, P34913); Gamma-glutamyltranspeptidase 1 (GGT1, P19440); Leukotriene-B(4) omega-hydroxylase 2 (CYP4F3, Q08477); Leukotriene-B(4) omega-hydroxylase 1 (CYP4F2, P78329); Leukotriene A-4 hydrolase (LTA4H, P09960); Prostamide/prostaglandin F synthase (PRXL2B, Q8TBF2); Arachidonate 15-lipoxygenase (ALOX15, P16050); Arachidonate 12-lipoxygenase, 12S-type (ALOX12, P18054); Arachidonate 15-lipoxygenase B (ALOX15B, O15296); Prostaglandin G/H synthase 1 (PTGS1, P23219); Prostaglandin G/H synthase 2 (PTGS2, P35354); Arachidonate 5-lipoxygenase (ALOX5, P09917); Arachidonate 12-lipoxygenase, 12R-type (ALOX12B, O75342)

Metabolites:
11,12,15-THETA; 11,12-DiHETrE; 11,12-Epoxyeicosatrienoic acid; 11,14,15-THETA; 11-Dehydro-thromboxane B2; 11-Epi-PGF2a; 11H-14,15-EETA; 12(R)-HETE; 12(R)-HPETE; 12(S)-HETE; 12(S)-HPETE; 12-KETE; 12-Keto-leukotriene B4; 14,15-DiHETrE; 14,15-Epoxy-5,8,11-eicosatrienoic acid; 15(S)-HETE; 15(S)-HPETE; 15-Deoxy-d-12,14-PGJ2; 15H-11,12-EETA; 16(R)-HETE; 19(S)-HETE; 2,3-Dinor-8iso prostaglandin F1α; 2,3-Dinor-8iso prostaglandin F2α; 20-Carboxy-leukotriene B4; 20-Hydroxy-leukotriene B4; 20-Hydroxyeicosatetraenoic acid; 5,6-DHET; 5,6-Epoxy-8,11,14-eicosatrienoic acid; 5,6-Epoxytetraene; 5-HETE; 5-HPETE; 5-KETE; 6-Keto-prostaglandin F1a; 6-Ketoprostaglandin E1; 8(S)-HPETE; 8,9-DiHETrE; 8,9-Epoxyeicosatrienoic acid; 8-HETE; 8-Isoprostane; Arachidonic acid; Glutathione; L-Glutamic acid; Leukotriene A4; Leukotriene B4; Leukotriene C4; Leukotriene D4; Lornoxicam; LysoPC(14:0/0:0); NADP; NADPH; Oxidized glutathione; Oxygen; PC(14:0/20:4(5Z,8Z,11Z,14Z)); Prostaglandin A2; Prostaglandin B2; Prostaglandin D2; Prostaglandin E2; Prostaglandin F2a; Prostaglandin G2; Prostaglandin H2; Prostaglandin I2; Prostaglandin J2; Prostaglandin-c2; Thromboxane A2; Thromboxane B2; Water; δ-12-Prostaglandin J2

References:
PMID 10450786, PMID 2512924, PMID 1907252, PMID 1734857, PMID 8181472, PMID 8473346, PMID 1380156, PMID 10492403, PMID 10860554, PMID 10833273, PMID 3654641, PMID 2821541, PMID 7628486, PMID 8052639, PMID 7937884, PMID 8626689, PMID 2904146, PMID 2907498, PMID 2563599, PMID 10220143, PMID 12496980, PMID 3658677, PMID 8185632